Relations of Homo sapiens FRMPD3 in Comparative Toxicogenomics Database, through Pathway Commons
This database curates links between chemicals and genes. Its gene-to-gene pairs are inferred by rule, often only because both genes are linked to the same chemical, so the cited papers may not show a direct effect.

FRMPD3 is affected by Aflatoxin B2 alpha [PMID 30157460]; CGP 52608 [PMID 28238834]; benzo[e]pyrene [PMID 30157460]; bisphenol A [PMID 31715268]; caffeine [PMID 35688186]; ethylparaben [PMID 37690743]; methapyrilene [PMID 30157460]; sodium arsenite [PMID 34032870].
FRMPD3 is in a complex with RORA.